Kinetic measurements of one enzymatic reaction
Lactococcus lactis subsp. cremoris: membrane alanyl aminopeptidase (EC 3.4.11.2), pepN (P0C2T8). Source: A study of the substrate specificity of aminopeptidase N from Lactococcus lactis subsp. cremoris Wg2 (PMID 8579823).
  - forward direction; recombinant; pH 7.2, 36 °C; Km(Phe-Phe) 0.00145 M, concentration(unknown compound) 6.667e-09 katal l^-1, concentration(Phe-Phe) 0 to 0.001 M
Lactococcus lactis subsp. cremoris: Dipeptidases (EC 3.4.13), pepV (Q84BV1). Source: Characterization and kinetic analysis of enzyme-substrate recognition by three recombinant lactococcal PepVs (PMID 16962986).
  - forward direction; rate law Michaelis-Menten; recombinant; pH 7.5, 37 °C; kcat/Km(Phe-Phe) 3.7e+05 M^-1 s^-1, Km(Phe-Phe) 0.00034 ± 4e-05 M, kcat 124 ± 4 s^-1
Lactococcus lactis subsp. hordniae: Dipeptidases (EC 3.4.13), pepV (Q84BU9). Source: Characterization and kinetic analysis of enzyme-substrate recognition by three recombinant lactococcal PepVs (PMID 16962986).
  - forward direction; rate law Michaelis-Menten; recombinant; pH 7.5, 37 °C; Km(Phe-Phe) 0.00045 ± 9e-05 M, kcat 156 ± 12 s^-1, kcat/Km(Phe-Phe) 3.44e+05 M^-1 s^-1
Lactococcus lactis subsp. lactis bv. Diacetylactis: Dipeptidases (EC 3.4.13), pepV (Q83U23). Source: Characterization and kinetic analysis of enzyme-substrate recognition by three recombinant lactococcal PepVs (PMID 16962986).
  - forward direction; rate law Michaelis-Menten; recombinant; pH 7.5, 37 °C; kcat 151 ± 11 s^-1, kcat/Km(Phe-Phe) 2.35e+05 M^-1 s^-1, Km(Phe-Phe) 0.00064 ± 0.00012 M

Reaction: H2O + Phe-Phe <-> Phenylalanine (SABIO-RK)